Dolichyl-diphosphooligosaccharide--protein glycosyltransferase subunit STT3A (gene STT3A, UniProt Q2KJI2, BMDBP00844)

Organism: Bos taurus
Type: enzyme
EC: 2.4.99.18
General function: Involved in dolichyl-diphosphooligosaccharide-protein g
Specific function: Catalytic subunit of the oligosaccharyl transferase (OST) complex that catalyzes the initial transfer of a defined glycan (Glc(3)Man(9)GlcNAc(2) in eukaryotes) from the lipid carrier dolichol-pyrophosphate to an asparagine residue within an Asn-X-Ser/Thr consensus motif in nascent polypeptide chains, the first step in protein N-glycosylation. N-glycosylation occurs cotranslationally and the complex associates with the Sec61 complex at the channel-forming translocon complex that mediates protein translocation across the endoplasmic reticulum (ER). All subunits are required for a maximal enzyme activity. This subunit contains the active site and the acceptor peptide and donor lipid-linked oligosaccharide (LLO) binding pockets (By similarity). STT3A is present in the majority of OST complexes and mediates cotranslational N-glycosylation of most sites on target proteins, while STT3B-containing complexes are required for efficient post-translational glycosylation and mediate glycosylation of sites that have been skipped by STT3A (By similarity).

Pathways
Protein glycosylation; Protein modification

Associated metabolites
L-Asparagine; Dolichyl diphosphate